Organism: Candida albicans (strain SC5314 / ATCC MYA-2876) (Yeast)

Sub-pathway: L-threonine from L-aspartate
Step 1 of 5: Aspartokinase, gene HOM3 (CAALFM_C405540WA), UniProt A0A1D8PMB8, EC 2.7.2.4
  L-aspartate + ATP => 4-phospho-L-aspartate + ADP [RHEA:23776]
  Function: Phosphorylates aspartate, the first step in the biosynthesis of amino acids that derive from aspartate (the aspartate family of amino acids), including methionine and threonine, the latter of which is a precursor to isoleucine.
  Evidence for the pathway: by similarity
Step 2 of 5: Aspartate-semialdehyde dehydrogenase, gene HOM2 (CAALFM_C202370CA), UniProt Q5ALM0, EC 1.2.1.11
  4-phospho-L-aspartate + NADPH + H(+) => L-aspartate 4-semialdehyde + phosphate + NADP(+) [RHEA:24284] PMID:20124701, PMID:29608391, PMID:32383780, PMID:34469014
  Regulation: Inhibited by the non-competitive inhibitors phthalaldehyde and naphthalene, the competitive inhibitor 1,4-benzoquinone and derivates such as 2-chloro-3-methoxy-1,4-naphthoquinone, 2,3-dichloro-1,4-naphthoquinone, 2-chloro-1,4-naphthoquinone, 2-bromo-1,4-naphthoquinone and 2,3-dichloro-5,8-dihydroxy-1,4-naphthoquinone, and 5-aminoisoquinoline (PubMed:29608391, PubMed:32383780, PubMed:34469014). Inhibited by vinyl sulfones (PubMed:34469014).
  Location: Cytoplasm, cytosol. Nucleus
  Evidence for the pathway: experimental (PMID:20124701)
Step 4 of 5: Homoserine kinase, gene THR1 (CAALFM_C500650CA), UniProt Q92209, EC 2.7.1.39
  L-homoserine + ATP => O-phospho-L-homoserine + ADP + H(+) [RHEA:13985]
  Function: Commits homoserine to the threonine biosynthesis pathway by catalyzing its O-phosphorylation.
  Evidence for the pathway: experimental (PMID:20305003)

Pathway: L-threonine biosynthesis (amino-acid biosynthesis) in Candida albicans (strain SC5314 / ATCC MYA-2876) (Yeast).
